EC 2.4.1.49: cellodextrin phosphorylase (BRENDA) (part 1 of 2)
Synonyms: beta-1,4-oligoglucan:orthophosphate glucosyltransferase, CbpA, Ccel_1439, Ccel_2354, Ccel_3412, CDP, cellodextrin phosphorylase, CepB, phosphorylase, cellodextrin, THA_1941
BRENDA pathways: cellulose degradation
KEGG pathways: Starch and sucrose metabolism

Sheth, K.; Alexander, J.K. Purification and properties of beta-1,4-oligoglucan:orthophosphate glucosyltransferase from Clostridium thermocellum (1969), J. Biol. Chem., 244, 457-464.
Organisms: Acetivibrio thermocellus, Acetivibrio thermocellus 651
Natural substrates and products: (1,4-beta-D-glucosyl)n + phosphate <=> (1,4-beta-D-glucosyl)n-1 + alpha-D-glucose 1-phosphate (involved in the catabolism of cellulose) [Acetivibrio thermocellus, Acetivibrio thermocellus 651]
Substrates and products: (1,4-beta-D-glucosyl)n + phosphate <=> (1,4-beta-D-glucosyl)n-1 + alpha-D-glucose 1-phosphate [Acetivibrio thermocellus, Acetivibrio thermocellus 651]; no phosphorolysis of cellobiose, cellulose, laminaritriose, melezitose or raffinose. Overview of cellobiose-analogues as glycosyl acceptors [Acetivibrio thermocellus, Acetivibrio thermocellus 651]; phosphate + cellohexaose <=> cellopentaose + glucose 1-phosphate [Acetivibrio thermocellus]; phosphate + cellopentaose <=> cellotetraose + glucose 1-phosphate [Acetivibrio thermocellus]; phosphate + cellotetraose <=> cellotriose + glucose 1-phosphate [Acetivibrio thermocellus, Acetivibrio thermocellus 651]; phosphate + cellotriose <=> cellobiose + glucose 1-phosphate [Acetivibrio thermocellus, Acetivibrio thermocellus 651]
Cofactors: contains no pyridoxyl 5'-phosphate [Acetivibrio thermocellus]
Metals and ions: no activation with 1 mM and 10 mM concentration of Mg2+, Mn2+, Ca2+, Zn2+, Sn2+, Al3+, Cu2+, Ni2+, Co2+, Fe2+ [Acetivibrio thermocellus]
Activators (+): not affected by pyridoxal 5'-phosphate, adenine nucleotides, sugar phosphates and D-glucose [Acetivibrio thermocellus]; Reducing agents (e.g. cysteine, dithiothreitol, reduced glutathione, absolute requirement) [Acetivibrio thermocellus]
Inhibitors (-): not affected by pyridoxal 5'-phosphate, adenine nucleotides, sugar phosphates and D-glucose [Acetivibrio thermocellus]
KM: 0.13 mM for phosphate (with cellotriose) [Acetivibrio thermocellus]; 0.19 mM for phosphate (with cellotetraose) [Acetivibrio thermocellus]; 0.24 mM for phosphate (with cellopentaose) [Acetivibrio thermocellus]; 0.26 mM for phosphate (with cellohexaose) [Acetivibrio thermocellus]; 0.37 mM for cellohexaose [Acetivibrio thermocellus]; 1 mM for cellotriose [Acetivibrio thermocellus]; 1 mM for cellotetraose [Acetivibrio thermocellus]; 1 mM for cellopentaose [Acetivibrio thermocellus]; 1.2 mM for cellobiose (with glucose 1-phosphate) [Acetivibrio thermocellus]; 4.7 mM for glucose 1-phosphate (with cellobiose) [Acetivibrio thermocellus]
Specific activity: 11.33 µmol/min/mg (partially purified enzyme) [Acetivibrio thermocellus]
pH optimum: 7.5 [Acetivibrio thermocellus]
pH range: 5.5-9 (10% of maximal activity at pH 5.5, 15% of maximal activity at pH 9.0, Tris-acetate buffer) [Acetivibrio thermocellus]
Temperature optimum: 37 °C (assay at) [Acetivibrio thermocellus]
Stability: absolute requirement for a reducing agent [Acetivibrio thermocellus]; cysteine, 50 mM, stabilizes [Acetivibrio thermocellus]; DTT, 40 mM, stabilizes [Acetivibrio thermocellus]
Storage: -5°C, at least 4 months [Acetivibrio thermocellus]; -5°C, crude enzyme preparation, at least 6 months [Acetivibrio thermocellus]
Oxidation stability: O2-sensitive, enzyme is inactive in the absence of cysteine or DTT [Acetivibrio thermocellus]
Purification: partial [Acetivibrio thermocellus]

Reichenbecher, M.; Lottspeich, F.; Bronnenmeier, K. Purification and properties of a cellobiose phosphorylase (CepA) and a cellodextrin phosphorylase (CepB) from the cellulolytic thermophile Clostridium stercorarium (1997), Eur. J. Biochem., 247, 262-267.
Organisms: Thermoclostridium stercorarium, Thermoclostridium stercorarium NCIB 11754
Protein: cepB (P77846) (cepB (P77846): gene CepB) [Thermoclostridium stercorarium]; cepB (P77846) [Thermoclostridium stercorarium NCIB 11754]
Natural substrates and products: (1,4-beta-D-glucosyl)n + phosphate -> (1,4-beta-D-glucosyl)n-1 + alpha-D-glucose 1-phosphate (involved in the catabolism of cellulose) [Thermoclostridium stercorarium, Thermoclostridium stercorarium NCIB 11754]
Substrates and products: (1,4-beta-D-glucosyl)n + phosphate -> (1,4-beta-D-glucosyl)n-1 + alpha-D-glucose 1-phosphate (specific for oligosaccharides) [Thermoclostridium stercorarium, Thermoclostridium stercorarium NCIB 11754]; no phosphorolysis activity with cellobiose [Thermoclostridium stercorarium, Thermoclostridium stercorarium NCIB 11754]; phosphate + cellohexaose -> cellopentaose + glucose 1-phosphate [Thermoclostridium stercorarium]; phosphate + cellopentaose -> cellotetraose + glucose 1-phosphate [Thermoclostridium stercorarium]; phosphate + cellotetraose -> cellotriose + glucose 1-phosphate [Thermoclostridium stercorarium, Thermoclostridium stercorarium NCIB 11754]; phosphate + cellotriose -> cellobiose + glucose 1-phosphate [Thermoclostridium stercorarium, Thermoclostridium stercorarium NCIB 11754]
KM: 0.04 mM for cellotriose [Thermoclostridium stercorarium]; 0.05 mM for cellotetraose [Thermoclostridium stercorarium]; 0.17 mM for cellopentaose [Thermoclostridium stercorarium]; 0.19 mM for cellohexaose [Thermoclostridium stercorarium]
kcat: 2.7 s-1 for cellotriose [Thermoclostridium stercorarium]; 6.1 s-1 for cellohexaose [Thermoclostridium stercorarium]; 6.6 s-1 for cellopentaose [Thermoclostridium stercorarium]; 6.9 s-1 for cellotetraose [Thermoclostridium stercorarium]
Specific activity: 9.2 µmol/min/mg (purified enzyme, assay at 60°C and pH 6.0) [Thermoclostridium stercorarium]
Subunits: monomer (1 * 91000, SDS-PAGE) [Thermoclostridium stercorarium]
Molecular weight: N-terminal amino acid sequence [Thermoclostridium stercorarium]; 91000 Da (gel filtration) [Thermoclostridium stercorarium]
pH optimum: 6-7 [Thermoclostridium stercorarium]
pH range: 5-8 (half-maximal activity at pH 5.0 and pH 8.0) [Thermoclostridium stercorarium]
Temperature optimum: 65 °C [Thermoclostridium stercorarium]
Thermal stability: 60 °C (half-life: 30 h) [Thermoclostridium stercorarium]; 65 °C (inactivation within 20 h) [Thermoclostridium stercorarium]
Cloning: DNA sequence determination and analysis [Thermoclostridium stercorarium]

Arai, M.; Tanaka, K.; Kawaguchi, T. Purification and properties of cellodextrin phosphorylase from Clostridium thermocellum (1994), J. Ferment. Bioeng., 77, 239-242.
Organisms: Acetivibrio thermocellus
Protein: strain ATCC 27405
Natural substrates and products: (1,4-beta-D-glucosyl)n + phosphate <=> (1,4-beta-D-glucosyl)n-1 + alpha-D-glucose 1-phosphate
Substrates and products: phosphate + cellopentaose <=> cellotetraose + glucose 1-phosphate; phosphate + cellotetraose <=> cellotriose + glucose 1-phosphate; phosphate + cellotriose <=> cellobiose + glucose 1-phosphate
Cofactors: contains no pyridoxyl 5'-phosphate
Metals and ions: dithiothreitol (143fold activation at 10 mM); Sr2+ (slight activation at 1 mM)
Inhibitors (-): Ag+ (slight inhibition at 1 mM); Cd2+ (slight inhibition at 1 mM); Cu2+ (slight inhibition at 1 mM); Hg2+ (slight inhibition at 1 mM); N-ethylmaleimide (26% remaining activity at 10 mM); Zn2+ (slight inhibition at 1 mM)
Specific activity: 64.2 µmol/min/mg (purified enzyme)
Subunits: monomer (1 * 105000, SDS-PAGE)
Molecular weight: amino acid composition; N-terminal amino acid sequence; 105000 Da (SDS-PAGE); 200000 Da (gel filtration)
Temperature optimum: 60 °C
pH stability: 6-9 (37°C, 1 h, stable)
Thermal stability: 60 °C (pH 7.5, 10 min, stable)
Application: synthesis (enzyme is a good tool for the synthesis of cellodextrins)

Kitaoka, M.; Taniguchi, H.; Hayashi, K. Characterization of cellobiose phosphorylase and cellodextrin phosphorylase (2002), J. Appl. Glycosci., 49, 221-227.
Organisms: Acetivibrio thermocellus, Acetivibrio thermocellus YM4
Reaction and mechanism: [(1->4)-beta-D-glucosyl]n + phosphate = [(1->4)-beta-D-glucosyl]n-1 + alpha-D-glucose 1-phosphate (ordered bi bi mechanism) [Acetivibrio thermocellus]
Natural substrates and products: (1,4-beta-D-glucosyl)n + phosphate -> (1,4-beta-D-glucosyl)n-1 + alpha-D-glucose 1-phosphate (involved in the catabolism of cellulose) [Acetivibrio thermocellus, Acetivibrio thermocellus YM4]
Substrates and products: (1,4-beta-D-glucosyl)n + phosphate -> (1,4-beta-D-glucosyl)n-1 + alpha-D-glucose 1-phosphate [Acetivibrio thermocellus, Acetivibrio thermocellus YM4]
Cloning: overexpression in Escherichia coli [Acetivibrio thermocellus]
Names used: CDP [Acetivibrio thermocellus]

Kawaguchi, T.; Ikeuchi, Y.; Tsutsumi, N.; Kan, A.; Sumitani, J.I.; Arai, M. Cloning, nucleotide sequence, and expression of the Clostridium thermocellum cellodextrin phosphorylase gene and its application to synthesis of cellulase inhibitors (1998), J. Ferment. Bioeng., 85, 144-149.
Organisms: Acetivibrio thermocellus
Natural substrates and products: (1,4-beta-D-glucosyl)n + phosphate <=> (1,4-beta-D-glucosyl)n-1 + alpha-D-glucose 1-phosphate
Subunits: x * 111182, amino acid sequence determination
Molecular weight: amino acid sequence; 111182 Da (x * 111182, amino acid sequence determination)
Cloning: expression in Escherichia coli
Application: synthesis (synthesis of cellulase inhibitors from reaction of 4-O-beta-D-glucopyranosyl-1-deoxynojirimycin or 6-O-beta-cellobiosyl-1-deoxynojirimycin as acceptors with glucose 1-phosphate as donors)

Zhang, Y.H.P.; Lynd, L.R. Kinetics and relative importance of phosphorolytic and hydrolytic cleavage of cellodextrins and cellobiose in cell extracts of Clostridium thermocellum (2004), Appl. Environ. Microbiol., 70, 1563-1569.
Organisms: Acetivibrio thermocellus
Protein: ATCC 27405
Substrates and products: cellobiose + phosphate <=> alpha-D-glucose + alpha-D-glucose 1-phosphate; cellopentaose + phosphate <=> cellotetraose + alpha-D-glucose 1-phosphate; cellotetraose + phosphate <=> cellotriose + alpha-D-glucose 1-phosphate
KM: kinetics determined with cell extracts of cells grown on different sugar compounds
Specific activity: hydrolytic and phosphorolytic activities in cell extract from cells grown on different sugars
Source tissue: culture condition:cellobiose-grown cell; culture condition:cellulose-grown cell (i.e. grown on Avicel)
pH optimum: 7.4 (assay at)
Temperature optimum: 60 °C (assay at)
Names used: CDP

Shintate, K.; Kitaoka, M.; Kim, Y.K.; Hayashi, K. Enzymatic synthesis of a library of beta-(1-4) hetero-D-glucose and D-xylose-based oligosaccharides employing cellodextrin phosphorylase (2003), Carbohydr. Res., 338, 1981-1990.
Organisms: Acetivibrio thermocellus, Acetivibrio thermocellus YM4
Protein: gene cdp [Acetivibrio thermocellus, Acetivibrio thermocellus YM4]
Substrates and products: beta-D-Glc(1-4)-D-Xyl + alpha-D-glucose 1-phosphate -> beta-D-Glc-(1-4)-D-Glc-(1-4)-D-Xyl + phosphate [Acetivibrio thermocellus, Acetivibrio thermocellus YM4]; beta-D-Glc(1-4)-D-Xyl + alpha-D-xylose 1-phosphate -> beta-D-Xyl-(1-4)-D-Glc-(1-4)-D-Xyl + phosphate [Acetivibrio thermocellus, Acetivibrio thermocellus YM4]; beta-D-Xyl(1-4)-D-Glc + alpha-D-glucose 1-phosphate -> beta-D-Glc-(1-4)-D-Xyl-beta-(1-4)-D-Glc + phosphate [Acetivibrio thermocellus, Acetivibrio thermocellus YM4]; beta-D-Xyl(1-4)-D-Glc + alpha-D-xylose 1-phosphate -> beta-D-Xyl-(1-4)-D-Xyl-beta-(1-4)-D-Glc + phosphate [Acetivibrio thermocellus, Acetivibrio thermocellus YM4]; beta-Glc-(1-4)-Glc-beta-(1-4)-Xyl + alpha-D-glucose 1-phosphate -> beta-Glc-(1-4)-Glc-beta-(1-4)-Glc-beta-(1-4)-Xyl + phosphate [Acetivibrio thermocellus]; beta-Glc-(1-4)-Xyl-beta-(1-4)-Glc + alpha-D-glucose 1-phosphate -> beta-Glc-(1-4)-Glc-beta-(1-4)-Xyl-beta-(1-4)-Glc + phosphate [Acetivibrio thermocellus]; beta-Glc-(1-4)-Xyl-beta-(1-4)-Xyl + alpha-D-glucose 1-phosphate -> beta-Glc-(1-4)-Glc-beta-(1-4)-Xyl-beta-(1-4)-Xyl + phosphate [Acetivibrio thermocellus]; beta-Xyl-(1-4)-Glc-beta-(1-4)-Glc + alpha-D-glucose 1-phosphate -> beta-Glc-(1-4)-Xyl-beta-(1-4)-Glc-beta-(1-4)-Glc + phosphate [Acetivibrio thermocellus]; beta-Xyl-(1-4)-Glc-beta-(1-4)-Glc + alpha-D-xylose 1-phosphate -> beta-Xyl-(1-4)-Xyl-beta-(1-4)-Glc-beta-(1-4)-Glc + phosphate [Acetivibrio thermocellus]; beta-Xyl-(1-4)-Glc-beta-(1-4)-Xyl + alpha-D-glucose 1-phosphate -> beta-Glc-(1-4)-Xyl-beta-(1-4)-Glc-beta-(1-4)-Xyl + phosphate [Acetivibrio thermocellus]; beta-Xyl-(1-4)-Glc-beta-(1-4)-Xyl + alpha-D-xylose 1-phosphate -> beta-Xyl-(1-4)-Xyl-beta-(1-4)-Glc-beta-(1-4)-Xyl + phosphate [Acetivibrio thermocellus]; beta-Xyl-(1-4)-Xyl-(1-4)-Glc + alpha-D-xylose 1-phosphate -> beta-Xyl-(1-4)-Xyl-beta-(1-4)-Xyl-beta-(1-4)-Glc + phosphate [Acetivibrio thermocellus]; beta-Xyl-(1-4)-Xyl-beta-(1-4)-Glc + alpha-D-glucose 1-phosphate -> beta-Glc-(1-4)-Xyl-beta-(1-4)-Xyl-beta-(1-4)-Glc + phosphate [Acetivibrio thermocellus]; cellobiose + alpha-D-glucose 1-phosphate -> cellotriose + phosphate [Acetivibrio thermocellus]; cellobiose + alpha-D-xylose 1-phosphate -> beta-Xyl-(1-4)-Glc-beta-(1-4)Glc + phosphate [Acetivibrio thermocellus]; cellotriose + alpha-D-glucose 1-phosphate -> cellotetraose + phosphate [Acetivibrio thermocellus]; the enzyme forms exclusively beta-(1,4)-glycosidic bonds, product identification by NMR and gel filtration, no synthesis possible of beta-Xyl-(1-4)-Glc-(1-4)-Xyl-(1-4)-Xyl, beta-Xyl-(1-4)-Glc-(1-4)-Xyl-(1-4)-Glc, beta-Xyl-(1-4)-Glc-(1-4)-Glc-(1-4)-Xyl, and beta-Xyl-(1-4)-Glc-(1-4)-Glc-(1-4)-Glc [Acetivibrio thermocellus, Acetivibrio thermocellus YM4]; xylobiose + alpha-D-glucose 1-phosphate -> beta-Glc-(1-4)-Xyl-beta-(1-4)-Xyl + phosphate [Acetivibrio thermocellus]; xylobiose + alpha-D-xylose 1-phosphate -> xylotriose + phosphate [Acetivibrio thermocellus]; xylotriose + alpha-D-glucose 1-phosphate -> beta-Glc-(1-4)-xylotriose + phosphate [Acetivibrio thermocellus]; xylotriose + alpha-D-xylose 1-phosphate -> xylotetraose + phosphate [Acetivibrio thermocellus]
Specific activity: 5.5 µmol/min/mg (purified recombinant enzyme) [Acetivibrio thermocellus]
pH optimum: 7 (assay at) [Acetivibrio thermocellus]
Temperature optimum: 37 °C (assay at) [Acetivibrio thermocellus]
Cloning: gene cdp, expression in Escherichia coli [Acetivibrio thermocellus]
Purification: recombinant enzyme from Escherichia coli [Acetivibrio thermocellus]
Names used: CDP [Acetivibrio thermocellus]

Choudhury, A.K.; Kitaoka, M.; Hayashi, K. Synthesis of a cellobiosylated dimer and trimer and of cellobiose-coated polyamidoamine (PAMAM) dendrimers to study accessibility of an enzyme, cellodextrin phosphorylase (2003), Eur. J. Org. Chem., 1, 2462-2470.
Organisms: Acetivibrio thermocellus
Substrates and products: 32meric beta-D-cellobiosyl(polyamido)amine dendrimer + alpha-D-glucose 1-phosphate -> ? + phosphate; 64meric beta-D-cellobiosyl(polyamido)amine dendrimer + alpha-D-glucose 1-phosphate -> ? + phosphate; hexadecameric beta-D-cellobiosyl(polyamido)amine dendrimer + alpha-D-glucose 1-phosphate -> ? + phosphate; acceptor substrate specificity of the enzyme studied using cellobiosylated dimer and trimer and of cellobiose-coated polyamidoamine (PAMAM) dendrimers; N,N-bis(beta-D-cellobiosyl)succinamide + alpha-D-glucose 1-phosphate -> ? + phosphate; octameric beta-D-cellobiosyl-(polyamido)amine dendrimer + alpha-D-glucose 1-phosphate -> ? + phosphate; tetrameric beta-D-cellobiosyl-(polyamido)amine dendrimer + alpha-D-glucose 1-phosphate -> ? + phosphate; Tris[2-([([beta-cellobiosyl]methyl)carbonyl]amino)ethyl]amine + alpha-D-glucose 1-phosphate -> ? + phosphate
pH optimum: 7.5 (assay at)
Temperature optimum: 37 °C (assay at)

Stevenson, D.M.; Weimer, P.J. Expression of 17 genes in Clostridium thermocellum ATCC 27405 during fermentation of cellulose or cellobiose in continuous culture (2005), Appl. Environ. Microbiol., 71, 4672-4678.
Organisms: Acetivibrio thermocellus
Protein: strain ATCC 27405
Source tissue: culture condition (cells grown in continuous culture under cellobiose or cellulose limitation over a 10fold range of dilution rates. The gene displays modest difference in expression with growth rate or substrate type)

Zhang, Y.H.; Lynd, L.R. Biosynthesis of radiolabeled cellodextrins by the Clostridium thermocellum cellobiose and cellodextrin phosphorylases for measurement of intracellular sugars (2006), Appl. Microbiol. Biotechnol., 70, 123-129.
Organisms: Acetivibrio thermocellus
Application: synthesis (simple procedures for synthesizing various sugar length radioactive cellodextrins (G2G6) are developed using the Clostridium thermocellum cellobiose and cellodextrin phosphorylases from small building blocks of nonradioactive glucose-1-phosphate and radioactive glucose)

Taylor, L.E.; Henrissat, B.; Coutinho, P.M.; Ekborg, N.A.; Hutcheson, S.W.; Weiner, R.M. Complete cellulase system in the marine bacterium Saccharophagus degradans strain 2-40T (2006), J. Bacteriol., 188, 3849-3861.
Organisms: Saccharophagus degradans, Saccharophagus degradans 2-40 / ATCC 43961

Hiraishi, M.; Igarashi, K.; Kimura, S.; Wada, M.; Kitaoka, M.; Samejima, M. Synthesis of highly ordered cellulose II in vitro using cellodextrin phosphorylase (2009), Carbohydr. Res., 344, 2468-2473.
Organisms: Acetivibrio thermocellus, Acetivibrio thermocellus YM4
Substrates and products: alpha-D-glucose 1-phosphate + cellobiose -> phosphate + cellotriose [Acetivibrio thermocellus, Acetivibrio thermocellus YM4]; alpha-D-glucose 1-phosphate + cellotetraose -> phosphate + cellopentaose [Acetivibrio thermocellus, Acetivibrio thermocellus YM4]; alpha-D-glucose 1-phosphate + cellotriose -> phosphate + cellotetraose [Acetivibrio thermocellus, Acetivibrio thermocellus YM4]
KM: 0.81 mM for cellotriose [Acetivibrio thermocellus]; 0.82 mM for cellotetraose [Acetivibrio thermocellus]; 69 mM for cellobiose [Acetivibrio thermocellus]
kcat: 0.12 s-1 for cellobiose [Acetivibrio thermocellus]; 3.2 s-1 for cellotetraose [Acetivibrio thermocellus]; 4 s-1 for cellotriose [Acetivibrio thermocellus]
kcat/KM: 0.00174 mM-1 s-1 for cellobiose [Acetivibrio thermocellus]; 3.9 mM-1 s-1 for cellotetraose [Acetivibrio thermocellus]; 4.94 mM-1 s-1 for cellotriose [Acetivibrio thermocellus]
Cloning: expressed in Escherichia coli [Acetivibrio thermocellus]
Names used: cellodextrin phosphorylase [Acetivibrio thermocellus]

Ye, X.; Zhu, Z.; Zhang, C.; Zhang, Y.H. Fusion of a family 9 cellulose-binding module improves catalytic potential of Clostridium thermocellum cellodextrin phosphorylase on insoluble cellulose (2011), Appl. Microbiol. Biotechnol., 92, 551-560.
Organisms: Acetivibrio thermocellus
Substrates and products: cellobiose + alpha-D-glucose 1-phosphate <=> cellotriose + phosphate (weak activities on celloheptaose and insoluble regenerated amorphous cellulose); celloheptaose + alpha-D-glucose 1-phosphate <=> cellooctaose + phosphate (weak activities on celloheptaose and insoluble regenerated amorphous cellulose)
KM: 0.29 mM for celloheptaose (synthesis direction, cellulose binding module fusion protein (binding module derived from Rhodothermus marinus Xyn10A (UniProt: Q7WTN6)), pH 7.2, 30°C); 0.53 mM for cellobiose (synthesis direction, cellulose binding module fusion protein (binding module derived from Rhodothermus marinus Xyn10A (UniProt: Q7WTN6)), pH 7.2, 30°C); 0.59 mM for cellobiose (synthesis direction, cellulose binding module fusion protein (binding module derived from Clostridium thermocellum CbhA (UniProt: A3DCH2)), pH 7.2, 30°C); 0.62 mM for celloheptaose (degradation direction, cellulose binding module fusion protein (binding module derived from Thermotoga maritima Xyn10A (UniProt: Q60037)), pH 7.2, 30°C); 0.76 mM for cellobiose (synthesis direction, cellulose binding module fusion protein (binding module derived from Cellvibrio mixtus Cel5B (UniProt: O07653)), pH 7.2, 30°C); 0.78 mM for cellobiose (synthesis direction, wild type protein, pH 7.2, 30°C); 1.08 mM for cellobiose (synthesis direction, cellulose binding module fusion protein (binding module derived from Thermotoga maritima Xyn10A (UniProt: Q60037)), pH 7.2, 30°C); 1.29 mM for celloheptaose (synthesis direction, wild type protein, pH 7.2, 30°C); 1.46 mM for celloheptaose (synthesis direction, cellulose binding module fusion protein (binding module derived from Thermotoga maritima Xyn10A (UniProt: Q60037)), pH 7.2, 30°C); 1.53 mM for celloheptaose (degradation direction, cellulose binding module fusion protein (binding module derived from Cellvibrio mixtus Cel5B (UniProt: O07653)), pH 7.2, 30°C); 1.56 mM for celloheptaose (degradation direction, cellulose binding module fusion protein (binding module derived from Rhodothermus marinus Xyn10A (UniProt: Q7WTN6)), pH 7.2, 30°C); 1.82 mM for celloheptaose (degradation direction, wild type protein, pH 7.2, 30°C); 1.93 mM for celloheptaose (synthesis direction, cellulose binding module fusion protein (binding module derived from Clostridium thermocellum CbhA (UniProt: A3DCH2)), pH 7.2, 30°C); 2.71 mM for celloheptaose (degradation direction, cellulose binding module fusion protein (binding module derived from Clostridium thermocellum CbhA (UniProt: A3DCH2)), pH 7.2, 30°C); 5.24 mM for celloheptaose (synthesis direction, cellulose binding module fusion protein (binding module derived from Cellvibrio mixtus Cel5B (UniProt: O07653)), pH 7.2, 30°C)
kcat: 1.08 s-1 for celloheptaose (synthesis direction, cellulose binding module fusion protein (binding module derived from Clostridium thermocellum CbhA (UniProt: A3DCH2)), pH 7.2, 30°C); 1.37 s-1 for celloheptaose (degradation direction, cellulose binding module fusion protein (binding module derived from Cellvibrio mixtus Cel5B (UniProt: O07653)), pH 7.2, 30°C); 1.83 s-1 for cellobiose (synthesis direction, cellulose binding module fusion protein (binding module derived from Clostridium thermocellum CbhA (UniProt: A3DCH2)), pH 7.2, 30°C); 2.07 s-1 for cellobiose (synthesis direction, cellulose binding module fusion protein (binding module derived from Rhodothermus marinus Xyn10A (UniProt: Q7WTN6)), pH 7.2, 30°C); 2.08 s-1 for cellobiose (synthesis direction, cellulose binding module fusion protein (binding module derived from Cellvibrio mixtus Cel5B (UniProt: O07653)), pH 7.2, 30°C); 2.16 s-1 for celloheptaose (synthesis direction, cellulose binding module fusion protein (binding module derived from Cellvibrio mixtus Cel5B (UniProt: O07653)), pH 7.2, 30°C); 2.25 s-1 for celloheptaose (synthesis direction, cellulose binding module fusion protein (binding module derived from Rhodothermus marinus Xyn10A (UniProt: Q7WTN6)), pH 7.2, 30°C); 2.55 s-1 for cellobiose (synthesis direction, cellulose binding module fusion protein (binding module derived from Thermotoga maritima Xyn10A (UniProt: Q60037)), pH 7.2, 30°C); 2.67 s-1 for cellobiose (synthesis direction, wild type protein, pH 7.2, 30°C); 2.7 s-1 for celloheptaose (degradation direction, cellulose binding module fusion protein (binding module derived from Clostridium thermocellum CbhA (UniProt: A3DCH2)), pH 7.2, 30°C); 2.98 s-1 for celloheptaose (synthesis direction, cellulose binding module fusion protein (binding module derived from Thermotoga maritima Xyn10A (UniProt: Q60037)), pH 7.2, 30°C); 3.11 s-1 for celloheptaose (synthesis direction, wild type protein, pH 7.2, 30°C); 3.77 s-1 for celloheptaose (degradation direction, cellulose binding module fusion protein (binding module derived from Thermotoga maritima Xyn10A (UniProt: Q60037)), pH 7.2, 30°C); 4.14 s-1 for celloheptaose (degradation direction, wild type protein, pH 7.2, 30°C); 4.53 s-1 for celloheptaose (degradation direction, cellulose binding module fusion protein (binding module derived from Rhodothermus marinus Xyn10A (UniProt: Q7WTN6)), pH 7.2, 30°C)
kcat/KM: 0.41 mM-1 s-1 for celloheptaose (synthesis direction, cellulose binding module fusion protein (binding module derived from Cellvibrio mixtus Cel5B (UniProt: O07653)), pH 7.2, 30°C); 0.56 mM-1 s-1 for celloheptaose (synthesis direction, cellulose binding module fusion protein (binding module derived from Clostridium thermocellum CbhA (UniProt: A3DCH2)), pH 7.2, 30°C); 0.9 mM-1 s-1 for celloheptaose (degradation direction, cellulose binding module fusion protein (binding module derived from Cellvibrio mixtus Cel5B (UniProt: O07653)), pH 7.2, 30°C); 1 mM-1 s-1 for celloheptaose (degradation direction, cellulose binding module fusion protein (binding module derived from Clostridium thermocellum CbhA (UniProt: A3DCH2)), pH 7.2, 30°C); 2.04 mM-1 s-1 for celloheptaose (synthesis direction, cellulose binding module fusion protein (binding module derived from Thermotoga maritima Xyn10A (UniProt: Q60037)), pH 7.2, 30°C); 2.27 mM-1 s-1 for celloheptaose (degradation direction, wild type protein, pH 7.2, 30°C); 2.36 mM-1 s-1 for cellobiose (synthesis direction, cellulose binding module fusion protein (binding module derived from Thermotoga maritima Xyn10A (UniProt: Q60037)), pH 7.2, 30°C); 2.41 mM-1 s-1 for celloheptaose (synthesis direction, wild type protein, pH 7.2, 30°C); 2.73 mM-1 s-1 for cellobiose (synthesis direction, cellulose binding module fusion protein (binding module derived from Cellvibrio mixtus Cel5B (UniProt: O07653)), pH 7.2, 30°C); 2.9 mM-1 s-1 for celloheptaose (degradation direction, cellulose binding module fusion protein (binding module derived from Rhodothermus marinus Xyn10A (UniProt: Q7WTN6)), pH 7.2, 30°C); 3.1 mM-1 s-1 for cellobiose (synthesis direction, cellulose binding module fusion protein (binding module derived from Clostridium thermocellum CbhA (UniProt: A3DCH2)), pH 7.2, 30°C); 3.42 mM-1 s-1 for cellobiose (synthesis direction, wild type protein, pH 7.2, 30°C); 3.9 mM-1 s-1 for cellobiose (synthesis direction, cellulose binding module fusion protein (binding module derived from Rhodothermus marinus Xyn10A (UniProt: Q7WTN6)), pH 7.2, 30°C); 6.08 mM-1 s-1 for celloheptaose (degradation direction, cellulose binding module fusion protein (binding module derived from Thermotoga maritima Xyn10A (UniProt: Q60037)), pH 7.2, 30°C); 7.76 mM-1 s-1 for celloheptaose (synthesis direction, cellulose binding module fusion protein (binding module derived from Rhodothermus marinus Xyn10A (UniProt: Q7WTN6)), pH 7.2, 30°C)
Subunits: x * 115000, SDS-PAGE
Molecular weight: 115000 Da (x * 115000, SDS-PAGE)
pH optimum: 7 (wild type and fusion proteins)
Temperature optimum: 60 °C (wild type and fusion proteins)
Cloning: His-tagged protein and His-tagged fusion proteins harboring a cellulose binding module expressed in Escherichia coli BL21
Purification: immobilized metal ion affinity chromatography (Ni2+)
Names used: cellodextrin phosphorylase

Nakai, H.; Hachem, M.A.; Petersen, B.O.; Westphal, Y.; Mannerstedt, K.; Baumann, M.J.; Dilokpimol, A.; Schols, H.A.; Duus, J.O.; Svensson, B. Efficient chemoenzymatic oligosaccharide synthesis by reverse phosphorolysis using cellobiose phosphorylase and cellodextrin phosphorylase from Clostridium thermocellum (2010), Biochimie, 92, 1818-1826.
Organisms: Acetivibrio thermocellus
Protein: Cthe_2989 (A3DJQ6)
Substrates and products: cellobiose + alpha-D-glucose 1-phosphate <=> cellotriose + phosphate (glucose, cellotriose, sophorose and laminaribinose are further substrates; sophorose, laminaribiose, gentibiose and chitobiose are not phosphorolysed; alpha-N-acetyl D-glucosamine 1-phosphate, alpha-D-mannose 1-phosphate and alpha-D-galactose 1-phosphate are not donors); cellobiose + alpha-D-glucosyl-1-fluoride -> cellotriose + phosphate
Specific activity: 0.071 µmol/min/mg (substrate cellobiose, pH 5.7, 40°C); 8.7 µmol/min/mg (substrate cellotriose, pH 5.7, 40°C)
Subunits: homodimer (2 * 115000, SDS-PAGE, gel filtration)
Molecular weight: 115000 Da (2 * 115000, SDS-PAGE, gel filtration); 218000 Da (gel filtration)
pH optimum: 5.4 (reverse phosphorolysis reaction); 5.7 (phosphorolytic activity)
Temperature optimum: 40 °C
pH stability: 4.6-7 (4°C, 24 h)
Thermal stability: 50 °C (15 min)
Cloning: His-tagged protein expressed in Escherichia coli BL21(DE3)
Purification: immobilized metal ion affinity chromatography
Names used: cellodextrin phosphorylase

Tran, H.G.; Desmet, T.; Saerens, K.; Waegeman, H.; Vandekerckhove, S.; Dhooghe, M.; Van Bogaert, I.; Soetaert, W. Biocatalytic production of novel glycolipids with cellodextrin phosphorylase (2012), Biores. Technol., 115, 84-87.
Organisms: Thermoclostridium stercorarium
Substrates and products: cellobiose + alpha-D-galactose 1-phosphate -> cellotriose + phosphate (glucolipid is also a substrate); cellobiose + alpha-D-glucose 1-phosphate -> cellotriose + phosphate (glucolipid and sophorolipid are also substrates)
KM: 2.4 mM for alpha-D-glucose 1-phosphate (pH 6.5, 45°C); 31.1 mM for alpha-D-galactose 1-phosphate (pH 6.5, 45°C)
kcat: 2.5 s-1 for alpha-D-galactose 1-phosphate (pH 6.5, 45°C); 27.4 s-1 for alpha-D-glucose 1-phosphate (pH 6.5, 45°C)
kcat/KM: 0.1 mM-1 s-1 for alpha-D-galactose 1-phosphate (pH 6.5, 45°C); 11.2 mM-1 s-1 for alpha-D-glucose 1-phosphate (pH 6.5, 45°C)
Cloning: His-tagged protein
Names used: cellodextrin phosphorylase

Tran, G.H.; Desmet, T.; De Groeve, M.R.; Soetaert, W. Probing the active site of cellodextrin phosphorylase from Clostridium stercorarium: kinetic characterization, ligand docking, and site-directed mutagenesis (2011), Biotechnol. Prog., 27, 326-332.
Organisms: Thermoclostridium stercorarium
Protein: cepB (P77846)
Substrates and products: 4-nitrophenyl beta-cellobioside + alpha-D-glucose 1-phosphate -> ? + phosphate; 4-nitrophenyl beta-D-glucoside + alpha-D-glucose 1-phosphate -> ? + phosphate; 4-nitrophenyl beta-D-xyloside + alpha-D-glucose 1-phosphate -> ? + phosphate; cellobiose + alpha-D-glucose 1-phosphate -> cellotriose + phosphate; hexyl beta-D-glucoside + alpha-D-glucose 1-phosphate -> ? + phosphate; methyl beta-D-glucoside + alpha-D-glucose 1-phosphate -> ? + phosphate; octyl beta-D-glucoside + alpha-D-glucose 1-phosphate -> ? + phosphate
KM: 0.447 mM for cellobiose (pH 6.5, 45°C); 0.623 mM for octyl beta-D-glucoside (pH 6.5, 45°C); 0.64 mM for 4-nitrophenyl beta-D-glucoside (pH 6.5, 45°C); 2.438 mM for alpha-D-glucose 1-phosphate (pH 6.5, 45°C)
kcat: 14.2 s-1 for octyl beta-D-glucoside (pH 6.5, 45°C); 18.1 s-1 for cellobiose (pH 6.5, 45°C); 19.6 s-1 for 4-nitrophenyl beta-D-glucoside (pH 6.5, 45°C); 27.4 s-1 for alpha-D-glucose 1-phosphate (pH 6.5, 45°C)
kcat/KM: 11.2 mM-1 s-1 for alpha-D-glucose 1-phosphate (pH 6.5, 45°C); 22.8 mM-1 s-1 for octyl beta-D-glucoside (pH 6.5, 45°C); 30.6 mM-1 s-1 for 4-nitrophenyl beta-D-glucoside (pH 6.5, 45°C); 40.5 mM-1 s-1 for cellobiose (pH 6.5, 45°C)
Specific activity: 2 µmol/min/mg (methyl beta-D-glucoside, pH 6.5, 45°C); 4.1 µmol/min/mg (4-nitrophenyl beta-D-xyloside, pH 6.5, 45°C); 11 µmol/min/mg (hexyl beta-D-glucoside, pH 6.5, 45°C); 11.2 µmol/min/mg (octyl beta-D-glucoside, pH 6.5, 45°C); 12.3 µmol/min/mg (cellobiose, pH 6.5, 45°C); 13.6 µmol/min/mg (4-nitrophenyl beta-D-glucoside, pH 6.5, 45°C); 16 µmol/min/mg (4-nitrophenyl beta-D-cellobioside, pH 6.5, 45°C)
Variants: D474N (complete loss of activity, catalytic residue); W168A (half of wild type activity)
Subunits: x * 91000, SDS-PAGE, His-tagged protein
Molecular weight: 91000 Da (x * 91000, SDS-PAGE, His-tagged protein)
pH optimum: 6.5
pH range: 5.5-7
Temperature optimum: 65 °C
Temperature range: 30-70 °C
Cloning: His-tagged protein expressed in Escherichia coli BL21-CodonPlus RIL and Escherichia coli XL10 Gold
Purification: immobilized metal ion affinity chromatography (Ni2+)
Names used: cellodextrin phosphorylase